Pathway figure: Taurine biosynthesis from several amino acids
Paper: Therapeutic Effects of Taurine and Histidine Supplementation in Retinal Diseases. Deokho Lee, et al. Life (Basel). 2024 Dec;14(12). PMC11676320, F2

Caption: Taurine biosynthesis from several amino acids. Amino acids and vitamins are supplied from the diet. Homocysteine, an intermediate in conversion of methionine to cysteine, can be recycled and transformed into methionine by the enzyme methionine synthase in reactions with a series of folate cycles and vitamin B12. Taurine synthesis proceeds from cysteine (from methionine and homocysteine) to cysteine sulfinic acid, hypotaurine, and finally taurine with the involvement of cysteine dioxygenase, cysteine sulfinic acid decarboxylase, and hypotaurine dehydrogenase. The folate cycle (the folate-dependent one-carbon metabolism), which is important for development and survival, produces nicotinamide adenine dinucleotide phosphate (NADPH), as well as nucleotide precursors. Folate is mainly found in vegetables and nuts. Oranges, lemons, melons and strawberries are also rich in folate. The synthetic form of folate is folic acid. Folic acid supplementation is highly recommended during pregnancy. Cysteine has antioxidant properties and participates in redox reactions. Methionine might also act as an important endogenous antioxidant. Solid lines show a direct pathway. Dotted lines indicate an indirect pathway with several potential reaction steps
